Organism: Homo sapiens
Source: PhosphoSitePlus regulatory sites

Modified sites with a known effect (5):
- T90 phosphorylation: AIKIIDKtQLNPTSL | domain Pkinase | function: enzymatic activity, inhibited | PMID 15319445
- T95 phosphorylation: DKTQLNPtSLQKLFR | domain Pkinase | function: enzymatic activity, inhibited | PMID 15319445
- S96 phosphorylation: KTQLNPTsLQKLFRE | domain Pkinase | function: enzymatic activity, inhibited | PMID 15319445
- T211 phosphorylation: TVGGKLDtFCGSPPY | domain Pkinase | function: enzymatic activity, induced | PMID 12879020
- S215 phosphorylation: KLDTFCGsPPYAAPE | domain Pkinase | function: enzymatic activity, induced | PMID 12879020

Protein: MARK3 (microtubule affinity regulating kinase 3)
Protein type: EC 2.7.11.1; KINASE; Kinase, protein; Protein kinase, CAMK; Protein kinase, Ser/Thr (non-receptor)
UniProt: P27448
